HMOX2 (Homo sapiens): relations recorded in Recon X
These relations were computed from reaction records, so a cited paper may support only one of the underlying steps.

HMOX2 catalyses a step that follows the step catalysed by SLC46A1 [PMID 16143108, 16356137].
HMOX2 catalyses a step that precedes the step catalysed by BLVRA [PMID 7656592, 7929092, 8117274, 8424666, 8631357, 9380736 and 6 more]; BLVRB [PMID 7656592, 8117274, 9380736, 10620517, 12456881, 16356137 and 3 more]; HEPH [PMID 9380736, 15692071, 16356137, 17486601, 19021540, 19452451 and 1 more].
HMOX2 controls consumption of ferroheme b [PMID 16356137].
HMOX2 controls production of biliverdin(2-) [PMID 9380736, 16356137, 19556236]; carbon monoxide [PMID 9380736, 16356137, 19556236]; iron(2+) [PMID 9380736, 16356137, 19556236].